FNDC8 (Homo sapiens): relations recorded in Comparative Toxicogenomics Database

FNDC8 is affected by aristolochic acid A [PMID 33212167]; benzo[a]pyrene [PMID 27901495]; cisplatin [PMID 27392435]; silicon dioxide [PMID 25895662]; urethane [PMID 28818685].